Organism: Thermosipho melanesiensis (strain DSM 12029 / CIP 104789 / BI429)

Sub-pathway: acetyl-CoA from acetate
Step 1 of 2: Acetate kinase, gene ackA (Tmel_1271), UniProt A6LMG9, EC 2.7.2.1
  acetate + ATP = acetyl phosphate + ADP [RHEA:11352]
  Cofactors: Mg(2+), Mn(2+)
  Location: Cytoplasm
  Function: Catalyzes the formation of acetyl phosphate from acetate and ATP. Can also catalyze the reverse reaction.
  Evidence for the pathway: by sequence model

Pathway: acetyl-CoA biosynthesis (metabolic intermediate biosynthesis) in Thermosipho melanesiensis (strain DSM 12029 / CIP 104789 / BI429).
